# 1-O-(1Z-alkenyl)-sn-glycero-3-phosphate

SwissLipids class SLM:000046428.
Abbreviation: LPA(P-)
Synonyms: Lysophosphatidate (P-)
Parent class: 1-O-(alk-1-enyl)-glycero-3-phosphate
Formula: C5H8O6PR
SMILES: O[C@H](COC=C/[*])COP([O-])([O-])=O
ChEBI: CHEBI:77283
Lipid structures in the class: 18
PMIDs: 12176993

1-O-(1Z-alkenyl)-sn-glycero-3-phosphocholine + H2O => 1-O-(1Z-alkenyl)-sn-glycero-3-phosphate + H+ + choline (RHEA:41589), catalysed by Enpp2 (Rattus norvegicus), ENPP2 (Homo sapiens)
Proteins acting on it or on its members in Rattus norvegicus (Rat): Enpp2 (Autotaxin)
Proteins acting on it or on its members in Homo sapiens (Human): ENPP2 (Autotaxin)